Casini2022 - Methanothermobacter marburgensis Marburg (BioModels MODEL2211290003): myo-inositol 1-phosphate biosynthesis, Lipid Biosynthesis
Organism: Methanothermobacter marburgensis str. Marburg
1 reaction and 1 gene.

1. archaetidylinositol (AIP) biosynthesis (unsat) (CDGGIPT3), EC 2.7.8.39
   1D-myo-Inositol 1-phosphate, Inositol 1-phosphate + unsaturated CDP-2,3-digeranylgeranyl-sn-glycerol, CDP-archaeol, unsaturated and phosphorylated CDP-archaeol -> CMP, Cytidine-5'-monophosphate, Cytidylic acid, Cytidine monophosphate + Intracellular proton, H+_c + unsaturated archaetidylinositol phosphate, AIP  (cytosol)
   Genes: ISG34_01330
   KEGG R10464